Organism: Rhodoferax ferrireducens DSM 15236
Source: RegPrecise 3
Regulator type: Transcription factor
Size: 7 genes in 1 operons
Method: comparative genomics reconstruction; positions are relative to the first gene's start codon

Regulated operons:
Operon gabT-gbtA-gbtD-gbtB-gbtC-speB-gabD
  Site: GTATGTAGCGGT-(6)-GGCTGCACAGTG-(17)-ATCTGTATATGG at -126 (score 15.3)
  gabT (Rfer_0592): Gamma-aminobutyrate:alpha-ketoglutarate aminotransferase (EC 2.6.1.19)
  gbtA (Rfer_0593): Predicted gamma-aminobutyrate ABC transporter, ATP-binding component
  gbtD (Rfer_0594): Predicted gamma-aminobutyrate ABC transporter, periplasmic binding protein
  gbtB (Rfer_0595): Predicted gamma-aminobutyrate ABC transporter, permease component
  gbtC (Rfer_0596): Predicted gamma-aminobutyrate ABC transporter, permease component
  speB (Rfer_0597): Agmatinase (EC 3.5.3.11)
  gabD (Rfer_0598): Succinate-semialdehyde dehydrogenase [NADP+] (EC 1.2.1.16)

Regulon: GabR2 regulon
Biological process: Gamma-aminobutyrate utilization
Effector: Gamma-aminobutyric acid
Regulator family: GntR/MocR
Regulator locus tag: Rfer_0591
Regulog: GabR2 - Comamonadaceae
